Pathway: pyridoxal 5'-phosphate biosynthesis
Organism: Desulfitobacterium hafniense (strain Y51)

Class: Cofactor biosynthesis

Member: Pyridoxal 5'-phosphate synthase subunit PdxS, gene pdxS (DSY4246), UniProt Q24PK7, EC 4.3.3.6
  aldehydo-D-ribose 5-phosphate + D-glyceraldehyde 3-phosphate + L-glutamine = pyridoxal 5'-phosphate + L-glutamate + phosphate + 3 H2O + H(+) [RHEA:31507]
  Function: Catalyzes the formation of pyridoxal 5'-phosphate from ribose 5-phosphate (RBP), glyceraldehyde 3-phosphate (G3P) and ammonia. The ammonia is provided by the PdxT subunit. Can also use ribulose 5-phosphate and dihydroxyacetone phosphate as substrates, resulting from enzyme-catalyzed isomerization of RBP and G3P, respectively.
  Evidence for the pathway: by sequence model
Member: Pyridoxal 5'-phosphate synthase subunit PdxT, gene pdxT (DSY4245), UniProt Q24PK8, EC 4.3.3.6, 3.5.1.2
  aldehydo-D-ribose 5-phosphate + D-glyceraldehyde 3-phosphate + L-glutamine = pyridoxal 5'-phosphate + L-glutamate + phosphate + 3 H2O + H(+) [RHEA:31507]
  L-glutamine + H2O = L-glutamate + NH4(+) [RHEA:15889]
  Evidence for the pathway: by sequence model
